Glutathione S-transferase 2 (GTT2, YLL060C, UniProt Q12390); also called GST-II

Organism: Saccharomyces cerevisiae S288C
EC: 2.5.1.18
General function: Involved in protein binding
Specific function: RX + glutathione = HX + R-S-glutathione

Pathways:
Glutathione metabolism (PW002395); Glutathione metabolism (ec00480)

Metabolites:
Glutathione

References:
PMID 9169871, PMID 17322287, PMID 9792709